methylparaoxon
organism not stated, Comparative Toxicogenomics Database, MeSH C008480

Methylparaoxon results in decreased activity of protein:
- ACHE (PMID 21237238)
